Reaction: 3-Hydroxyoctodecanoyl-ACP (MNXM1091820) = Trans-Octodec-2-enoyl-ACP (MNXM1094299) + H2O (WATER)
Not balanced or not checked.
Compounds:
- 3-Hydroxyoctodecanoyl-ACP (MNXM1091820; biggM:3hodACP)
- Trans-Octodec-2-enoyl-ACP (MNXM1094299; biggM:to2eACP)
- H2O (WATER; mnx:WATER), H2O, charge 0, SMILES [H]O[H]

The same reaction in each source database:
- BiGG: H2O H2O + Trans-Octodec-2-enoyl-ACP = 3-Hydroxyoctodecanoyl-ACP

Names: Trans-Octodec-2-enoyl-ACP hydro-lyase

Source identifiers: BiGG TRO2EHL
MetaNetX MNXR163041
